Category: Mitochondrion
Organism: Homo sapiens
Source: Wang, location

Members (16):
1. APAF1, BBC3, BCL2L1, BCL2L11, BCL2L13, BCL2L2, BIK, COX5B, HSPA1A, HSPA1B, HSPD1, HTRA2, MFN2, NDUFA13, NDUFS1, VDAC2